Regulon: CueR regulon
Organism: Serratia proteamaculans 568
Source: RegPrecise 3
Regulator type: Transcription factor
Regulation mode: activator (repressor)
Size: 3 genes in 3 operons
Method: comparative genomics reconstruction; positions are relative to the first gene's start codon
Biological process: Copper resistance
Effector: Copper ion, (Cu+)
Regulator family: MerR
Regulator locus tag: Spro_1151
Regulog: CueR - Enterobacteriales

Regulated operons:
- copA. Site: ACCTTCCCCTTGCTGGAAGGT at -93 (score 6.6). Genes: copA (Spro_1150): Copper-translocating P-type ATPase (EC 3.6.3.4).
- cueR. Site: ACCTTCCAGCAAGGGGAAGGT at -33 (score 6.2). Genes: cueR (Spro_1151): Copper-responsive transcriptional regulator, MerR family.
- cueO. Site: ACCTTCCGCTAAGGGGAGGGT at -118 (score 6.3). Genes: cueO (Spro_3999): Multicopper oxidase.
